Organism: Oryza sativa subsp. japonica (Rice)

Member: Polyamine oxidase 1, gene PAO1 (Os01g0710200), UniProt Q5NAI7, EC 1.5.3.-
  spermine + O2 + H2O = 3-aminopropanal + spermidine + H2O2 [RHEA:25804] PMID:24105034
  N(1)-acetylspermine + O2 + H2O = 3-acetamidopropanal + spermidine + H2O2 [RHEA:25800] PMID:24105034
  norspermine + O2 + H2O = norspermidine + 3-aminopropanal + H2O2 [RHEA:25816] PMID:24105034
  thermospermine + O2 + H2O = 3-aminopropanal + spermidine + H2O2 [RHEA:57836] PMID:24105034
  Cofactors: FAD
  Location: Cytoplasm
  Function: Flavoenzyme involved in polyamine back-conversion (PubMed:24105034). Catalyzes the oxidation of the secondary amino group of polyamines, such as spermine and its acetyl derivatives (PubMed:24105034). Substrate preference is thermospermine > spermine > norspermine > N(1)-acetylspermine (PubMed:24105034). No activity detected when putrescine or spermidine are used as substrates (PubMed:24105034). Plays an important role in the regulation of polyamine intracellular concentration (Probable).
  Evidence for the pathway: curator inference
Member: Polyamine oxidase 3, gene PAO3 (Os04g0623300), UniProt Q7X809, EC 1.5.3.-
  spermine + O2 + H2O = 3-aminopropanal + spermidine + H2O2 [RHEA:25804] PMID:21796433
  N(1)-acetylspermine + O2 + H2O = 3-acetamidopropanal + spermidine + H2O2 [RHEA:25800] PMID:21796433
  norspermine + O2 + H2O = norspermidine + 3-aminopropanal + H2O2 [RHEA:25816] PMID:21796433
  spermidine + O2 + H2O = 3-aminopropanal + putrescine + H2O2 [RHEA:25808] PMID:21796433
  thermospermine + O2 + H2O = 3-aminopropanal + spermidine + H2O2 [RHEA:57836] PMID:21796433
  Cofactors: FAD
  Location: Peroxisome
  Evidence for the pathway: curator inference
Member: Polyamine oxidase 4, gene PAO4 (Os04g0671200), UniProt Q7XR46, EC 1.5.3.-
  spermine + O2 + H2O = 3-aminopropanal + spermidine + H2O2 [RHEA:25804] PMID:21796433
  norspermine + O2 + H2O = norspermidine + 3-aminopropanal + H2O2 [RHEA:25816] PMID:21796433
  thermospermine + O2 + H2O = 3-aminopropanal + spermidine + H2O2 [RHEA:57836] PMID:21796433
  Cofactors: FAD
  Location: Peroxisome
  Function: Flavoenzyme involved in polyamine back-conversion (PubMed:21796433). Catalyzes the oxidation of the secondary amino group of polyamines, such as spermine (PubMed:21796433). Substrate preference is spermine > thermospermine > norspermine (PubMed:21796433). No activity detected when putrescine, spermidine or N(1)-acetylspermidine are used as substrates (PubMed:21796433). Plays an important role in the regulation of polyamine intracellular concentration (Probable).
  Evidence for the pathway: curator inference
Member: Polyamine oxidase 5, gene PAO5 (Os04g0671300), UniProt Q0J954, EC 1.5.3.-
  spermine + O2 + H2O = 3-aminopropanal + spermidine + H2O2 [RHEA:25804] PMID:21796433
  norspermine + O2 + H2O = norspermidine + 3-aminopropanal + H2O2 [RHEA:25816] PMID:21796433
  thermospermine + O2 + H2O = 3-aminopropanal + spermidine + H2O2 [RHEA:57836] PMID:21796433
  Cofactors: FAD
  Location: Peroxisome
  Evidence for the pathway: curator inference
Member: Polyamine oxidase 6, gene PAO6 (Os09g0368200), UniProt A0A0P0XM10, EC 1.5.3.-
  Cofactors: FAD
  Location: Secreted, extracellular space, apoplast
  Function: Flavoenzyme involved in polyamine back-conversion (By similarity). Catalyzes the oxidation of the secondary amino group of polyamines, such as spermine and spermidine (By similarity).
  Evidence for the pathway: curator inference
Member: Polyamine oxidase 7, gene PAO7 (Os09g0368500), UniProt Q0J290, EC 1.5.3.-
  spermine + O2 + H2O = 3-aminopropanal + spermidine + H2O2 [RHEA:25804] PMID:24634478
  N(1)-acetylspermine + O2 + H2O = 3-acetamidopropanal + spermidine + H2O2 [RHEA:25800] PMID:24634478
  norspermine + O2 + H2O = norspermidine + 3-aminopropanal + H2O2 [RHEA:25816] PMID:24634478
  spermidine + O2 + H2O = 3-aminopropanal + putrescine + H2O2 [RHEA:25808] PMID:24634478
  N(1)-acetylspermidine + O2 + H2O = 3-acetamidopropanal + putrescine + H2O2 [RHEA:25812] PMID:24634478
  thermospermine + O2 + H2O = 3-aminopropanal + spermidine + H2O2 [RHEA:57836] PMID:24634478
  Cofactors: FAD
  Location: Secreted, extracellular space, apoplast
  Evidence for the pathway: curator inference

Pathway: spermine degradation (amine and polyamine degradation) in Oryza sativa subsp. japonica (Rice).
